MNXR186203: reaction in the MetaNetX namespace

Reaction: PTEROCARPANS + H2O = 4R-4-2prime-dihydroxyisoflavans
Not balanced or not checked.
Compounds:
- PTEROCARPANS (MNXM744163; seedM:cpd36066), C15HO2*11, charge 0, SMILES [*]C1=C([*])C([*])=C2C(=C1[*])OC([*])C1([*])C3=C([*])C([*])=C([*])C([*])=C3OC21[*]
- H2O (WATER; mnx:WATER), H2O, charge 0, SMILES [H]O[H]
- 4R-4-2prime-dihydroxyisoflavans (MNXM744174; seedM:cpd36148), C15H5O3*9, charge 0, SMILES [*]C1=C([*])C([*])=C(C2C([*])OC3=C([*])C([*])=C([*])C([*])=C3[C@@H]2O)C(O)=C1[*]

The same reaction in each source database:
- ModelSEED rxn45271: 4R-4-2prime-dihydroxyisoflavans = H2O + PTEROCARPANS
